Curated chemical-gene interactions, Comparative Toxicogenomics Database
Organism: Mus musculus

The compound results in increased expression of mRNA:
- Msx2, Snai1, Snai2, Twist1 (PMID 31445079)

The compound results in increased expression of protein:
- Il2 (PMID 19038237)

The compound results in decreased expression of mRNA:
- Myh6 (PMID 31445079)

Effects on cell and tissue processes:
- [methylone affects alcohol biosynthetic process] which results in decreased secretion of the compound, in Hepatocytes, Cells, Cultured, Extracellular Space (PMID 31494693)
- the compound results in decreased cardiac muscle cell differentiation, in Embryonic Stem Cells, Cell Line (PMID 31445079)
- the compound results in increased cell death, in Nose, Olfactory Mucosa, Neurons (PMID 27055686)
- the compound results in increased lymphocyte migration, in Nose, Olfactory Mucosa (PMID 27055686)
- the compound results in increased positive regulation of cytosolic calcium ion concentration, in Trigeminal Ganglion, Neurons, Cells, Cultured (PMID 27545873)
- the compound results in increased positive regulation of neuron death, in Trigeminal Ganglion, Neurons, Cells, Cultured (PMID 27545873)

Compound: 2-ethylhexanol (MeSH C034017)
